Possible Homo sapiens genes, matched automatically to the figure's text: HGF, GAB1, GRB2

Caption: Simplified schematic of hepatocyte growth factor (HGF)/MET signaling pathway. Activation of phosphorylation of the kinase domain in cMET, a receptor tyrosine kinase (RTK), by HGF results in activation of adaptor proteins: growth factor receptor-bound protein2 (Grb2) and Grb2-associated binding protein (Grb2 and Gab1). Activation of these adaptor proteins leads to activation of various downstream effectors resulting in transcription of various genes important in mitogenesis, angiogenesis, and morphogenesis.
Paper: Liver Stem Cells and Molecular Signaling Pathways in Hepatocellular Carcinoma. Krit Kitisin, et al. Gastrointest Cancer Res. 2007 Jul-Aug;1(4 Suppl 2):S13-S21. PMC2666844, F5
Pathway figure: Simplified schematic of hepatocyte growth factor (HGF)/MET signaling pathway
